Pathway: glycerophospholipid metabolism
Organism: Hyphomonas neptunium (strain ATCC 15444)

Class: Membrane lipid metabolism

Member: Glycerol-3-phosphate dehydrogenase [NAD(P)+], gene gpsA (HNE_0982), UniProt Q0C3I7, EC 1.1.1.94
  dihydroxyacetone phosphate + NADH + H(+) => sn-glycerol 3-phosphate + NAD(+) [RHEA:11092]
  dihydroxyacetone phosphate + NADPH + H(+) => sn-glycerol 3-phosphate + NADP(+) [RHEA:11096]
  Location: Cytoplasm
  Evidence for the pathway: by sequence model
